Organism: Homo sapiens
Source: DisGeNet, disease

Members (6):
- CRH, HSD17B4, POMC, TSC1, TSC2, UPB1

Category: Hypsarrhythmia